Possible Homo sapiens genes, matched automatically to the figure's text: STAT3, ELL, SNAI1, NDUFA13

Caption: Working model of the role of IL-6/STAT3 pathway on hypoxia promoting HCC progression after TACE. Hypoxia secondary to TACE hyperactivated IL-6/STAT3 signaling on residue HCC cells. More p-STAT3 was trans-located into nucleus of HCC cells and bound with the promoter of IL-6 and HIF-1α respectively, which kept the sustained activation of IL-6/STAT3 signaling and increased the expression of HIF-1α. Consequently, HIF-1α up-regulated SNAI1 expression, induced EMT, and then accelerated the growth and metastases of the residue HCC cells and attenuated the anti-HCC effect of DOX during TACE.
Paper: Hyperactivation of IL-6/STAT3 pathway leaded to the poor prognosis of post-TACE HCCs by HIF-1α/SNAI1 axis-induced epithelial to mesenchymal transition. Xiaohong Gai, et al. J Cancer. 2020;11(3):570-582. PMC6959052, F7
Pathway figure: Working model of the role of IL-6/STAT3 pathway on hypoxia promoting HCC progression after TACE
